Type: protein
Organism: Homo sapiens

Curated causal relations that act on it:
AMPK (complex: PRKAB2, PRKAG1, PRKAA2, PRKAA1, PRKAG3, PRKAG2, PRKAB1) up-regulates the activity of [this protein] by phosphorylation at Ser75 (YGAQTVRsTMNFKIG).
  Evidence (PMID 28628081; in vitro): Glucose deficiency induces AMPK activation, which phosphorylates [this protein] at Ser75 and promotes its binding to ATF2 and the enrichment of the [this protein]–ATF2 complex on the promoter regions of ATF2-targeted genes.

PRKDC (DNA-dependent protein kinase catalytic subunit) up-regulates the activity of [this protein] by phosphorylation at Thr236 (IKIGRTHtQDAVPLT).
  Evidence (PMID 26237645; in vitro): We show that exposure to ionizing radiation induces DNA-PK-dependent phosphorylation of nuclear fumarase at Thr 236, which leads to an interaction between fumarase and the histone variant H2A.Z at DNA double-strand break (DSB) regions.

p38 (protein family: MAPK13, MAPK12, MAPK11, MAPK14) up-regulates the activity of [this protein] by phosphorylation at Thr90 (GVTERMPtPVIKAFG).
  Evidence (PMID 30683654; Homo sapiens, non-small cell lung cancer cell): In this study, we found that TGFβ induces [this protein] Thr 90 phosphorylation by p38. Upon Notch activation, nuclear NICD promotes the interaction between CSL and p38-phosphorylated [this protein] and thus [this protein]/CSL/p53/Smad complex formation; this facilitates [this protein] recruitment to p53-targed p21 promoter, where [this protein] inhibits KDM2A-mediated demethylation of H3K36me2 through local production of fumarate

PAK4 (Serine/threonine-protein kinase PAK 4) down-regulates the quantity of [this protein] by phosphorylation at Ser46 (PNAARMAsQNSFRIE).
  Evidence (PMID 30683654; Homo sapiens, non-small cell lung cancer cell): [this protein] is massively phosphorylated at the Ser 46 by PAK4 in non-small cell lung cancer (NSCLC) cells, and PAK4-phosphorylated [this protein] binds to 14-3-3, resulting in cytosolic detention of [this protein] and prohibition of [this protein]/CSL/p53 complex formation.

Regulated entity: FH
Identifier: P07954
Protein name: Fumarate hydratase, mitochondrial